Jerby2010_Liver_Metabolism (BioModels MODEL1009150002): Transport, Extracellular (part 2 of 2)
Organism: an unnamed organism
253 reactions and 153 genes.

122. retinoic acid transport (RETNt)
   Retinoate [cytoplasm] <=> Retinoate [extracellular]

123. L-phenylalanine transport in via sodium symport (PHEt4)
   Sodium [extracellular] + L-Phenylalanine [extracellular] => Sodium [cytoplasm] + L-Phenylalanine [cytoplasm]
   Genes: (6542.1) or (81539.1) or (11254.1) or (54407.1) or (84889.1) or (55089.1) or (6541.1)

124. L-phenylalanine transport via diffusion (extracellular to cytosol) (PHEtec)
   L-Phenylalanine [extracellular] <=> L-Phenylalanine [cytoplasm]
   Genes: (124935.1) or (117247.1)

125. urate export from cytosol (URATEt)
   Urate [cytoplasm] => Urate [extracellular]

126. deoxyadenosine transport via diffusion (DADNt4)
   Deoxyadenosine [extracellular] <=> Deoxyadenosine [cytoplasm]

127. hydroxylated estrogen derivative transport (HESTRATRIOLte)
   4,17 dihydroxy estradiol [cytoplasm] <=> 4,17 dihydroxy estradiol [extracellular]

128. Dopamine 3-0-sulfate transport (diffusion) (DOPASFt)
   Dopamine 3-O-sulfate [cytoplasm] => Dopamine 3-O-sulfate [extracellular]

129. fatty acid transport via diffusion (CLPNDt)
   clupanodonic acid [extracellular] <=> clupanodonic acid [cytoplasm]

130. L-methionine transport in via sodium symport (METt4)
   L-Methionine [extracellular] + Sodium [extracellular] => L-Methionine [cytoplasm] + Sodium [cytoplasm]
   Genes: (81539.1) or (11254.1) or (54407.1) or (6584.1)

131. Choline uniport (CHOLtu)
   Choline [extracellular] <=> Choline [cytoplasm]
   Genes: (6582.1) or (6584.1) or (6582.2)

132. choline, sodium cotransport (CHOLt4)
   Choline [extracellular] + Sodium [extracellular] <=> Choline [cytoplasm] + Sodium [cytoplasm]
   Genes: 60482.1

133. Nicotinamide acid uptake (NCAMUP)
   Nicotinamide [extracellular] => Nicotinamide [cytoplasm]

134. guanosine facilated transport in cytosol (GSNt)
   Guanosine [extracellular] <=> Guanosine [cytoplasm]
   Genes: (3177.1) or (2030.1)

135. xenobiotic transport (4HDEBRISOQUINEte)
   4 hydroxy debrisoquine [extracellular] <=> 4 hydroxy debrisoquine [cytoplasm]

136. 27 trihydroxy cholesterol transport (XOLTRI27te)
   7-alpha,27-Dihydroxycholesterol [cytoplasm] <=> 7-alpha,27-Dihydroxycholesterol [extracellular]

137. fatty acid transport via diffusion (TETTET6t)
   tetracosatetraenoic acid n-6 [extracellular] <=> tetracosatetraenoic acid n-6 [cytoplasm]

138. xenobiotic transport (DMANTIPYRINEte)
   demethylated antipyrine [extracellular] <=> demethylated antipyrine [cytoplasm]

139. Tetradecanoate (n-C14:0) transport in via uniport (TTDCAt)
   tetradecanoate (n-C14:0) [extracellular] => tetradecanoate (n-C14:0) [cytoplasm]

140. phosphate transport in/out via Na+ symporter (PIt8)
   1.5 Sodium [extracellular] + Phosphate [extracellular] <=> 1.5 Sodium [cytoplasm] + Phosphate [cytoplasm]
   Genes: (6574.1) or (6575.1)

141. L-leucine transport in via sodium symport (LEUt4)
   L-Leucine [extracellular] + Sodium [extracellular] => L-Leucine [cytoplasm] + Sodium [cytoplasm]
   Genes: (6542.1) or (81539.1) or (11254.1) or (55089.1) or (84889.1) or (6520.1) or (6541.1)

142. L-leucine transport via diffusion (extracellular to cytosol) (LEUtec)
   L-Leucine [extracellular] <=> L-Leucine [cytoplasm]
   Genes: (8501.1) or (124935.1)

143. fatty acid transport via diffusion (DCSPTN1t)
   docosa-4,7,10,13,16-pentaenoic acid (n-6) [extracellular] <=> docosa-4,7,10,13,16-pentaenoic acid (n-6) [cytoplasm]

144. xenobiotic transport (HCOUMARINte)
   hydroxy coumarin [extracellular] <=> hydroxy coumarin [cytoplasm]

145. sphingosine-1-phosphate transport (SPHS1Pte)
   Sphingosine 1-phosphate [cytoplasm] <=> Sphingosine 1-phosphate [extracellular]

146. bile acid intracellular transport (GDCHOLAte)
   glycochenodeoxycholate [extracellular] <=> glycochenodeoxycholate [cytoplasm]

147. Linoleic acid (n-C18:2) transport in via diffusion (LNLCt)
   linoleic acid (all cis C18:2) n-6 [extracellular] <=> linoleic acid (all cis C18:2) n-6 [cytoplasm]

148. hydrogen peroxide transport via diffusion (H2O2t)
   Hydrogen peroxide [extracellular] <=> Hydrogen peroxide [cytoplasm]

149. guanosine transport in via sodium (1:2) symport (GSNt5)
   Guanosine [extracellular] + 2 Sodium [extracellular] => Guanosine [cytoplasm] + 2 Sodium [cytoplasm]
   Genes: 64078.1

150. xenobiotic transport (24NPHte)
   2,4 dihydroxy nitrophenol [extracellular] <=> 2,4 dihydroxy nitrophenol [cytoplasm]

151. succinate transport via sodium symport (SUCCt4_2)
   2 Sodium [extracellular] + Succinate [extracellular] <=> 2 Sodium [cytoplasm] + Succinate [cytoplasm]
   Genes: 9058.1

152. succinate transport via sodium symport (SUCCt4_3)
   3 Sodium [extracellular] + Succinate [extracellular] <=> 3 Sodium [cytoplasm] + Succinate [cytoplasm]
   Genes: (64849.1) or (64849.2)

153. acetone transport via proton symport (ACETONEt2)
   Acetone [extracellular] + H+ [extracellular] <=> Acetone [cytoplasm] + H+ [cytoplasm]
   Genes: (6566.1) or (9123.1) or (9194.1)

154. 4-Pyridoxal secretion (4PYRDX)
   4-Pyridoxate [cytoplasm] + ATP [cytoplasm] + H2O [cytoplasm] => 4-Pyridoxate [extracellular] + ADP [cytoplasm] + H+ [cytoplasm] + Phosphate [cytoplasm]

155. 3MLDA extracellular transport via diffusion (3MLDAt)
   3-Methylimidazoleacetic acid [cytoplasm] <=> 3-Methylimidazoleacetic acid [extracellular]

156. taurine transport (sodium symport) (2:1) (TAURt4(2)r)
   2 Sodium [extracellular] + Taurine [extracellular] <=> 2 Sodium [cytoplasm] + Taurine [cytoplasm]
   Genes: 6533.1

157. pyridoxine transport via diffusion (PYDXNtr)
   Pyridoxine [extracellular] <=> Pyridoxine [cytoplasm]

158. deoxyinosine transport via diffusion (DINt)
   Deoxyinosine [extracellular] <=> Deoxyinosine [cytoplasm]

159. cytidine transport (1:2 Na/cytd cotransport) (CYTDt5)
   Cytidine [extracellular] + 2 Sodium [extracellular] => Cytidine [cytoplasm] + 2 Sodium [cytoplasm]
   Genes: 64078.1

160. cytidine facilated transport in cytosol (CYTDt)
   Cytidine [extracellular] <=> Cytidine [cytoplasm]
   Genes: (3177.1) or (2030.1)

161. xenobiotic transport (EBASTINEOHte)
   hydroxylated ebastine [extracellular] <=> hydroxylated ebastine [cytoplasm]

162. pyridoxal transport via diffusion (PYDXtr)
   Pyridoxal [extracellular] <=> Pyridoxal [cytoplasm]

163. xenobiotic transport (5HOMEPRAZOLEte)
   5 hydroxy omeprazole [extracellular] <=> 5 hydroxy omeprazole [cytoplasm]

164. xenobiotic transport (CARVEOLte)
   (E)-carveol [extracellular] <=> (E)-carveol [cytoplasm]

165. acetaldehyde reversible transport (ACALDt)
   Acetaldehyde [extracellular] <=> Acetaldehyde [cytoplasm]

166. xenobiotic transport (4NPHSFte)
   4-Nitrophenyl sulfate [extracellular] <=> 4-Nitrophenyl sulfate [cytoplasm]

167. fatty acid transport via diffusion (LNELDCt)
   linoelaidic acid (all trans C18:2) [extracellular] <=> linoelaidic acid (all trans C18:2) [cytoplasm]

168. uridine transport in via sodium symport (URIt4)
   Sodium [extracellular] + Uridine [extracellular] => Sodium [cytoplasm] + Uridine [cytoplasm]
   Genes: (9154.2) or (9154.1) or (64078.1) or (9153.1)

169. 3-amino-isobutyrate transport (3AIBt)
   L-3-Amino-isobutanoate [cytoplasm] => L-3-Amino-isobutanoate [extracellular]

170. ammonia transport via proton antiport (NH4t3r)
   H+ [extracellular] + Ammonium [cytoplasm] <=> H+ [cytoplasm] + Ammonium [extracellular]
   Genes: (6005.1) or (57127.1)

171. sulfate transport via sodium symport (SO4t4_2)
   2 Sodium [extracellular] + Sulfate [extracellular] <=> 2 Sodium [cytoplasm] + Sulfate [cytoplasm]
   Genes: 26266.1

172. sulfate transport via sodium symport (SO4t4_3)
   3 Sodium [extracellular] + Sulfate [extracellular] <=> 3 Sodium [cytoplasm] + Sulfate [cytoplasm]
   Genes: 6561.1

173. Thiocyanate transport via diffusion (cytosol to extracellular) (TCYNTt)
   Thiocyanate [cytoplasm] => Thiocyanate [extracellular]

174. L-arabinitol transport via passive diffusion (ABTti)
   L-Arabinitol [cytoplasm] => L-Arabinitol [extracellular]

175. Pantothenate sodium symporter  II (PNTOt5)
   ATP [cytoplasm] + H2O [cytoplasm] + 2 Sodium [extracellular] + (R)-Pantothenate [extracellular] => ADP [cytoplasm] + H+ [cytoplasm] + 2 Sodium [cytoplasm] + Phosphate [cytoplasm] + (R)-Pantothenate [cytoplasm]
   Genes: 8884.1

176. xenobiotic transport (COUMARINte)
   Coumarin; 2H-1-Benzopyran-2-one [extracellular] <=> Coumarin; 2H-1-Benzopyran-2-one [cytoplasm]

177. Cyanide transport via diffusion (extracellular to cytosol) (CYANt)
   Hydrogen cyanide [extracellular] <=> Hydrogen cyanide [cytoplasm]

178. L-lysine transport via diffusion (extracellular to cytosol) (LYStiDF)
   L-Lysine [extracellular] => L-Lysine [cytoplasm]
   Genes: (84889.1) or (55089.1) or (6542.1) or (6541.1)

179. phosphatidylethanolamine flippase (PEFLIP)
   ATP [cytoplasm] + H2O [cytoplasm] + phosphatidylethanolamine (homo sapiens) [extracellular] => ADP [cytoplasm] + H+ [cytoplasm] + phosphatidylethanolamine (homo sapiens) [cytoplasm] + Phosphate [cytoplasm]
   Genes: (10396.1) or (57194.1)

180. fatty acid electroneutral transport (FATP5t)
   arachidonic acid [cytoplasm] + Sodium [cytoplasm] <=> arachidonic acid [extracellular] + Sodium [extracellular]
   Genes: 10998.1

181. ABC transporter (ESTRONEGLCt)
   ATP [cytoplasm] + estrone glucuronide [cytoplasm] + H2O [cytoplasm] => ADP [cytoplasm] + estrone glucuronide [extracellular] + H+ [cytoplasm] + Phosphate [cytoplasm]
   Genes: (8714.1) or (8714.3) or (8714.2)

182. thymine reversible transport via facilated diffusion (THYMt)
   Thymine [extracellular] <=> Thymine [cytoplasm]
   Genes: 3177.1

183. L-tyrosine transport (TYRt)
   L-Tyrosine [extracellular] <=> L-Tyrosine [cytoplasm]
   Genes: 117247.1

184. xenobiotic transport (OMEPRAZOLEte)
   Omeprazole c [extracellular] <=> Omeprazole c [cytoplasm]

185. gamma-Tocopherol (Vit. E) transport (YVITEt)
   gamma-Tocopherol [extracellular] => gamma-Tocopherol [cytoplasm]

186. xenobiotic transport (ONPTHLte)
   naphthalene epoxide [extracellular] <=> naphthalene epoxide [cytoplasm]

187. xenobiotic transport (TOLBUTAMIDEte)
   Tolbutamide c [extracellular] <=> Tolbutamide c [cytoplasm]

188. L-isoleucine transport in via sodium symport (ILEt4)
   L-Isoleucine [extracellular] + Sodium [extracellular] => L-Isoleucine [cytoplasm] + Sodium [cytoplasm]
   Genes: 11254.1

189. alpha-Tocopherol (Vit. E) transport (AVITE1t)
   alpha-Tocopherol [extracellular] => alpha-Tocopherol [cytoplasm]

190. Cys-Gly transport in via proton symport (CGLYt3(2_RPAREN)
   Cys-Gly [extracellular] + 2 H+ [extracellular] => Cys-Gly [cytoplasm] + 2 H+ [cytoplasm]
   Genes: 6565.1

191. phosphatidylcholine transporter (PCt)
   ATP [cytoplasm] + H2O [cytoplasm] + Phosphatidylcholine (homo sapiens) [cytoplasm] <=> ADP [cytoplasm] + H+ [cytoplasm] + Phosphatidylcholine (homo sapiens) [extracellular] + Phosphate [cytoplasm]
   Genes: (5244.1) or (5244.3) or (5244.2)

192. Butyrate transport via proton symport, reversible (BUTt2r)
   Butyrate (n-C4:0) [extracellular] + H+ [extracellular] <=> Butyrate (n-C4:0) [cytoplasm] + H+ [cytoplasm]
   Genes: 6566.1

193. 3,4-Dihydroxyphenylethyleneglycol transport (diffusion) (34DHOXPEGt)
   3,4-Dihydroxyphenylethyleneglycol [cytoplasm] <=> 3,4-Dihydroxyphenylethyleneglycol [extracellular]

194. sphingosylphosphorylcholine transport (diffusion) (SPC_HSt)
   sphingosylphosphorylcholine (homo sapiens) [cytoplasm] <=> sphingosylphosphorylcholine (homo sapiens) [extracellular]

195. dehydroascorbate transport (uniport) (DHAAt1r)
   Dehydroascorbate [extracellular] <=> Dehydroascorbate [cytoplasm]
   Genes: (6515.1) or (6513.1) or (6517.1)

196. glycerol transport via channel (GLYCt)
   Glycerol [cytoplasm] <=> Glycerol [extracellular]

197. metanephrine secretion via secretory vesicle (ATP driven) (MEPIVESSte)
   2 ATP [cytoplasm] + 2 H2O [cytoplasm] + 3 Metanephrine [cytoplasm] => 2 ADP [cytoplasm] + 2 H+ [cytoplasm] + 3 Metanephrine [extracellular] + 2 Phosphate [cytoplasm]

198. L-histidine transport via diffusion (extracellular to cytosol) (HIStiDF)
   L-Histidine [extracellular] => L-Histidine [cytoplasm]
   Genes: 55089.1

199. Methylglyoxal transport (cytosol to extracellular) (MTHGXLt)
   Methylglyoxal [cytoplasm] => Methylglyoxal [extracellular]

200. CO2 transporter via diffusion (CO2t)
   CO2 [extracellular] <=> CO2 [cytoplasm]

201. xenobiotic transport (WHHDCAte)
   omega hydroxy hexadecanoate (n-C16:0) [extracellular] <=> omega hydroxy hexadecanoate (n-C16:0) [cytoplasm]

202. fatty acid transport via diffusion (HDCEAtr)
   Hexadecenoate (n-C16:1) [extracellular] <=> Hexadecenoate (n-C16:1) [cytoplasm]

203. 24 trihydroxy cholesterol transport (XOLTRI24te)
   7-alpha,24(S)-Dihydroxycholesterol [cytoplasm] <=> 7-alpha,24(S)-Dihydroxycholesterol [extracellular]

204. xenobiotic transport (PERILLYLte)
   Perillyl alcohol [extracellular] <=> Perillyl alcohol [cytoplasm]

205. hydroxyphenylacetate transport via diffusion (HPACtr)
   4-Hydroxyphenylacetate [cytoplasm] <=> 4-Hydroxyphenylacetate [extracellular]

206. fatty acid transport via diffusion (HPDCAt)
   heptadecanoate [extracellular] <=> heptadecanoate [cytoplasm]

207. D-lactate transport via proton symport (D-LACt2)
   H+ [extracellular] + D-Lactate [extracellular] <=> H+ [cytoplasm] + D-Lactate [cytoplasm]
   Genes: (9123.1) or (6566.1) or (23539.1) or (9194.1)

208. beta-carotene transport via diffusion (CAROtr)
   beta-Carotene [extracellular] <=> beta-Carotene [cytoplasm]

209. fatty acid transport via diffusion (HEXCt)
   hexacosanoate (n-C26:0) [extracellular] <=> hexacosanoate (n-C26:0) [cytoplasm]

210. phosphate transport in/out via three Na+ symporter (PIt7)
   3 Sodium [extracellular] + Phosphate [extracellular] <=> 3 Sodium [cytoplasm] + Phosphate [cytoplasm]
   Genes: (6569.1) or (10568.1)

211. ADPribose transport (ADPRIBt)
   ADPribose [extracellular] => ADPribose [cytoplasm]
   Genes: 952.1

212. deoxyribose transport via diffusion (DRIBt)
   Deoxyribose [extracellular] <=> Deoxyribose [cytoplasm]

213. fatty acid transport via diffusion (TMNDNCt)
   timnodonic acid C20:5, n-3 [extracellular] <=> timnodonic acid C20:5, n-3 [cytoplasm]

214. xenobiotic transport (WHTTDCAte)
   omega hydroxy tetradecanoate (n-C14:0) [extracellular] <=> omega hydroxy tetradecanoate (n-C14:0) [cytoplasm]

215. Betaine transport (sodium symport) (2:1) (GLYBt4(2)r)
   Glycine betaine [extracellular] + 2 Sodium [extracellular] <=> Glycine betaine [cytoplasm] + 2 Sodium [cytoplasm]
   Genes: 6539.1

216. H2O transport via diffusion (H2Ot)
   H2O [extracellular] <=> H2O [cytoplasm]
   Genes: 6523.1

217. fatty acid transport via diffusion (ELAIDt)
   elaidic acid [extracellular] <=> elaidic acid [cytoplasm]

218. xenobiotic transport (4NPHte)
   4-Nitrophenol [extracellular] <=> 4-Nitrophenol [cytoplasm]

219. Triiodothyronine sulfate transport (diffusion) (TRIODTHYSUFt)
   Triiodothyronine sulfate [cytoplasm] => Triiodothyronine sulfate [extracellular]

220. L-alanine/glutamine reversible exchange (ALADGLNexR)
   D-Alanine [extracellular] + L-Glutamine [cytoplasm] <=> D-Alanine [cytoplasm] + L-Glutamine [extracellular]
   Genes: (56301.1) and (6520.1)

221. D-alanine/glycine reversible exchange (ALADGLYexR)
   D-Alanine [extracellular] + Glycine [cytoplasm] <=> D-Alanine [cytoplasm] + Glycine [extracellular]
   Genes: (56301.1) and (6520.1)

222. D-alanine transport via proton symport (DALAt2r)
   D-Alanine [extracellular] + H+ [extracellular] <=> D-Alanine [cytoplasm] + H+ [cytoplasm]
   Genes: 206358.1

223. L-alanine/glycine reversible exchange (ALAGLYexR)
   L-Alanine [extracellular] + Glycine [cytoplasm] <=> L-Alanine [cytoplasm] + Glycine [extracellular]
   Genes: (56301.1) and (6520.1)

224. L-threonine/glycine reversible exchange (THRGLYexR)
   Glycine [cytoplasm] + L-Threonine [extracellular] <=> Glycine [extracellular] + L-Threonine [cytoplasm]
   Genes: (56301.1) and (6520.1)

225. L-Serine/Glycine reversible exchange (SERGLYexR)
   Glycine [cytoplasm] + L-Serine [extracellular] <=> Glycine [extracellular] + L-Serine [cytoplasm]
   Genes: (56301.1) and (6520.1)

226. L-cysteine/glycine reversible exchanger (CYSGLYexR)
   L-Cysteine [cytoplasm] + Glycine [extracellular] <=> L-Cysteine [extracellular] + Glycine [cytoplasm]
   Genes: (56301.1) and (6520.1)

227. L-cystine/glycine exchanger (cystine in) (CYSTSERex)
   L-Cystine [extracellular] + L-Serine [cytoplasm] => L-Cystine [cytoplasm] + L-Serine [extracellular]
   Genes: 6519.1 and 11136.1

228. fatty acid transport via diffusion (TETHEX3t)
   tetracosahexaenoic acid, n-3 [extracellular] <=> tetracosahexaenoic acid, n-3 [cytoplasm]

229. NO transport (diffusion) (NOt)
   Nitric oxide [extracellular] <=> Nitric oxide [cytoplasm]

230. fatty acid transport via diffusion (OCDCAtr)
   octadecanoate (n-C18:0) [extracellular] <=> octadecanoate (n-C18:0) [cytoplasm]

231. fatty acid electroneutral transport (FATP3t)
   Sodium [cytoplasm] + octadecanoate (n-C18:0) [cytoplasm] <=> Sodium [extracellular] + octadecanoate (n-C18:0) [extracellular]
   Genes: (376497.1) or (376497.2)

232. L-carnitine outward transport (H+ antiport) (CRNtHa)
   L-Carnitine [cytoplasm] + H+ [extracellular] => L-Carnitine [extracellular] + H+ [cytoplasm]
   Genes: 6583.1

233. L-carnitine reversible transport (CRNt)
   L-Carnitine [extracellular] <=> L-Carnitine [cytoplasm]
   Genes: 6584.1

234. L-carnitine inward transport by Na+ symport (CRNtuNa)
   L-Carnitine [extracellular] + Sodium [extracellular] => L-Carnitine [cytoplasm] + Sodium [cytoplasm]
   Genes: 6584.1

235. oxalate transport via bicarbonate countertransport (OXAHCOtex)
   2 Bicarbonate [cytoplasm] + Oxalate [extracellular] => 2 Bicarbonate [extracellular] + Oxalate [cytoplasm]
   Genes: (1836.1) or (10861.1) or (10861.3) or (10861.2) or (1811.1)

236. chloride transport via oxalate countertransport (2:1) (CLOXAtex2)
   2 Chloride [extracellular] + Oxalate [cytoplasm] => 2 Chloride [cytoplasm] + Oxalate [extracellular]
   Genes: (65010.1) or (65010.3) or (65010.2)

237. sulfate transport via oxalate countertransport (2:1) (SO4OXAtex2)
   Oxalate [cytoplasm] + 2 Sulfate [extracellular] => Oxalate [extracellular] + 2 Sulfate [cytoplasm]
   Genes: (65010.1) or (65010.3) or (65010.2)

238. fatty acid transport via diffusion (CRVNCtr)
   cervonic acid, C22:6 n-3 [extracellular] <=> cervonic acid, C22:6 n-3 [cytoplasm]

239. fatty acid electroneutral transport (FATP7t)
   cervonic acid, C22:6 n-3 [cytoplasm] + Sodium [cytoplasm] <=> cervonic acid, C22:6 n-3 [extracellular] + Sodium [extracellular]
   Genes: (10998.1) or (11001.1)

240. L-threonine/L-asparagine Na-dependent exchange (Thr-L in) (THRASNNaEx)
   L-Asparagine [cytoplasm] + Sodium [extracellular] + L-Threonine [extracellular] => L-Asparagine [extracellular] + Sodium [cytoplasm] + L-Threonine [cytoplasm]
   Genes: 6510.1

241. Asparagine transport (Na, H coupled) (ASNtN1)
   L-Asparagine [extracellular] + H+ [cytoplasm] + 2 Sodium [extracellular] <=> L-Asparagine [cytoplasm] + H+ [extracellular] + 2 Sodium [cytoplasm]
   Genes: (92745.1) or (10991.1)

242. fatty acid electroneutral transport (FATP2t)
   Sodium [cytoplasm] + octadecenoate (n-C18:1) [cytoplasm] <=> Sodium [extracellular] + octadecenoate (n-C18:1) [extracellular]
   Genes: (376497.1) or (376497.2)

243. fatty acid transport via diffusion (OCDCEAtr)
   octadecenoate (n-C18:1) [extracellular] <=> octadecenoate (n-C18:1) [cytoplasm]

244. fatty acid electroneutral transport (FATP8t)
   lignoceric acid [cytoplasm] + Sodium [cytoplasm] <=> lignoceric acid [extracellular] + Sodium [extracellular]
   Genes: (10998.1) or (11001.1)

245. fatty acid transport via diffusion (LGNCt)
   lignoceric acid [extracellular] <=> lignoceric acid [cytoplasm]

246. fatty acid transport via diffusion (ADRNt)
   adrenic acid [extracellular] <=> adrenic acid [cytoplasm]

247. fatty acid electroneutral transport (FATP6t)
   adrenic acid [cytoplasm] + Sodium [cytoplasm] <=> adrenic acid [extracellular] + Sodium [extracellular]
   Genes: (10998.1) or (11001.1)

248. fatty acid electroneutral transport (FATP9t)
   Sodium [cytoplasm] + nervonic acid [cytoplasm] <=> Sodium [extracellular] + nervonic acid [extracellular]
   Genes: (10998.1) or (11001.1)

249. fatty acid transport via diffusion (NRVNCt)
   nervonic acid [extracellular] <=> nervonic acid [cytoplasm]

250. Vitamin D3 release (VITD3t)
   Vitamin D3 [cytoplasm] => Vitamin D3 [extracellular]

251. Vitamin D3 uptake (VITD3t2)
   Vitamin D3 [extracellular] => Vitamin D3 [cytoplasm]

252. fatty acid transport via diffusion (ARACHt)
   Arachidic acid [extracellular] <=> Arachidic acid [cytoplasm]

253. fatty acid electroneutral transport (FATP4t)
   Arachidic acid [cytoplasm] + Sodium [cytoplasm] <=> Arachidic acid [extracellular] + Sodium [extracellular]
   Genes: 10998.1